Hps1 (MGI:MGI:2177763)
GO-CAM causal activity model. Organism: Mus musculus.

Annotated activities:
- Hps1 acts causally upstream of or within melanocyte differentiation [mutant phenotype: PMID 11836498]
- Hps1 acts causally upstream of or within blood coagulation [mutant phenotype: PMID 6696991]
- Hps1 acts causally upstream of or within eye pigmentation [mutant phenotype: PMID 21052544]
- Hps1 acts causally upstream of or within positive regulation of natural killer cell activation [mutant phenotype: PMID 7089489]
- Hps1 acts causally upstream of or within pigmentation [mutant phenotype: PMID 7089489]
- Hps1 acts causally upstream of or within secretion of lysosomal enzymes [mutant phenotype: PMID 7089489]
- Hps1 acts causally upstream of or within organelle organization [mutant phenotype: PMID 11836498]
- Hps1 acts causally upstream of or within retina development in camera-type eye (results in development of retina) [mutant phenotype: PMID 21052544]
Other statements:
- Hps1 (located in cytoplasmic vesicle) [sequence orthology: PMID 11836498]